Ozone (part 2 of 46)
Homo sapiens, Comparative Toxicogenomics Database, MeSH D010126

- [Volatile Organic Compounds co-treated with Ozone] results in increased oxidation of AGBL5 mRNA (PMID 32699268)
- [Air Pollutants results in increased abundance of Ozone] which affects the expression of AGER mRNA (PMID 35430440)
- [Acrolein co-treated with methacrylaldehyde co-treated with alpha-pinene co-treated with Ozone] results in decreased expression of AGL mRNA (PMID 32699268)
- [Air Pollutants results in increased abundance of [Acrolein co-treated with methacrylaldehyde co-treated with alpha-pinene co-treated with Ozone]] which results in decreased expression of AGL mRNA (PMID 32699268)
- [Volatile Organic Compounds co-treated with Ozone] results in decreased expression of AGL mRNA (PMID 32699268)
- [Acrolein co-treated with methacrylaldehyde co-treated with alpha-pinene co-treated with Ozone] results in decreased expression of AGO2 mRNA (PMID 32699268)
- [Air Pollutants results in increased abundance of [Acrolein co-treated with methacrylaldehyde co-treated with alpha-pinene co-treated with Ozone]] which results in decreased expression of AGO2 mRNA (PMID 32699268)
- [Air Pollutants results in increased abundance of Ozone] which affects the expression of AGO2 mRNA (PMID 35430440)
- [Volatile Organic Compounds co-treated with Ozone] results in decreased expression of AGO2 mRNA (PMID 32699268)
- [Air Pollutants results in increased abundance of Ozone] which affects the expression of AGO4 mRNA (PMID 35430440)
- [Acrolein co-treated with methacrylaldehyde co-treated with alpha-pinene co-treated with Ozone] results in decreased expression of AGPAT3 mRNA (PMID 32699268)
- [Air Pollutants results in increased abundance of [Acrolein co-treated with methacrylaldehyde co-treated with alpha-pinene co-treated with Ozone]] which results in decreased expression of AGPAT3 mRNA (PMID 32699268)
- [Volatile Organic Compounds co-treated with Ozone] results in decreased expression of AGPAT3 mRNA (PMID 32699268)
- [Acrolein co-treated with methacrylaldehyde co-treated with alpha-pinene co-treated with Ozone] results in increased oxidation of AGRN mRNA (PMID 32699268)
- [Air Pollutants results in increased abundance of [Acrolein co-treated with methacrylaldehyde co-treated with alpha-pinene co-treated with Ozone]] which results in increased oxidation of AGRN mRNA (PMID 32699268)
- [Volatile Organic Compounds co-treated with Ozone] results in increased oxidation of AGRN mRNA (PMID 32699268)
- [Acrolein co-treated with methacrylaldehyde co-treated with alpha-pinene co-treated with Ozone] results in decreased expression of AHCTF1 mRNA (PMID 32699268)
- [Air Pollutants results in increased abundance of [Acrolein co-treated with methacrylaldehyde co-treated with alpha-pinene co-treated with Ozone]] which results in decreased expression of AHCTF1 mRNA (PMID 32699268)
- [Volatile Organic Compounds co-treated with Ozone] results in decreased expression of AHCTF1 mRNA (PMID 32699268)
- [Air Pollutants results in increased abundance of Ozone] which affects the expression of AHCYL2 mRNA (PMID 35430440)
- [Acrolein co-treated with methacrylaldehyde co-treated with alpha-pinene co-treated with Ozone] results in decreased expression of AHNAK mRNA (PMID 32699268)
- [Air Pollutants results in increased abundance of [Acrolein co-treated with methacrylaldehyde co-treated with alpha-pinene co-treated with Ozone]] which results in decreased expression of AHNAK mRNA (PMID 32699268)
- [Volatile Organic Compounds co-treated with Ozone] results in decreased expression of AHNAK mRNA (PMID 32699268)
- [Acrolein co-treated with methacrylaldehyde co-treated with alpha-pinene co-treated with Ozone] results in decreased expression of AHNAK2 mRNA (PMID 32699268)
- [Air Pollutants results in increased abundance of [Acrolein co-treated with methacrylaldehyde co-treated with alpha-pinene co-treated with Ozone]] which results in decreased expression of AHNAK2 mRNA (PMID 32699268)
- [Volatile Organic Compounds co-treated with Ozone] results in decreased expression of AHNAK2 mRNA (PMID 32699268)
- AHR protein affects the reaction [Ozone results in increased expression of CYP1A1 mRNA] (PMID 19536146)
- AHR protein affects the reaction [Ozone results in increased expression of CYP1A1 protein] (PMID 19536146)
- AHR protein affects the reaction [Ozone results in increased expression of CYP1A2 mRNA] (PMID 19536146)
- AHR protein affects the reaction [Ozone results in increased expression of CYP1A2 protein] (PMID 19536146)
- AHR protein affects the reaction [Ozone results in increased expression of CYP1B1 mRNA] (PMID 19536146)
- AHR protein affects the reaction [Ozone results in increased expression of CYP1B1 protein] (PMID 19536146)
- AHR protein affects the reaction [Ozone results in increased phosphorylation of EGFR protein] (PMID 19536146)
- [Ozone results in increased abundance of Soot metabolite] which results in decreased expression of AHSG mRNA (PMID 28410501)
- [Acrolein co-treated with methacrylaldehyde co-treated with alpha-pinene co-treated with Ozone] results in increased oxidation of AIFM1 mRNA (PMID 32699268)
- [Air Pollutants results in increased abundance of [Acrolein co-treated with methacrylaldehyde co-treated with alpha-pinene co-treated with Ozone]] which results in increased oxidation of AIFM1 mRNA (PMID 32699268)
- [Volatile Organic Compounds co-treated with Ozone] results in increased oxidation of AIFM1 mRNA (PMID 32699268)
- [Air Pollutants results in increased abundance of Ozone] which affects the expression of AIFM3 mRNA (PMID 35430440)
- [Air Pollutants results in increased abundance of Ozone] which affects the expression of AIMP1 mRNA (PMID 35430440)
- [Acrolein co-treated with methacrylaldehyde co-treated with alpha-pinene co-treated with Ozone] results in decreased expression of and results in increased oxidation of AIRIM mRNA (PMID 32699268)
- [Air Pollutants results in increased abundance of [Acrolein co-treated with methacrylaldehyde co-treated with alpha-pinene co-treated with Ozone]] which results in decreased expression of and results in increased oxidation of AIRIM mRNA (PMID 32699268)
- [Volatile Organic Compounds co-treated with Ozone] results in decreased expression of and results in increased oxidation of AIRIM mRNA (PMID 32699268)
- [Air Pollutants results in increased abundance of Ozone] which affects the expression of AK2 mRNA (PMID 35430440)
- [Acrolein co-treated with methacrylaldehyde co-treated with alpha-pinene co-treated with Ozone] results in increased oxidation of AK3 mRNA (PMID 32699268)
- [Air Pollutants results in increased abundance of [Acrolein co-treated with methacrylaldehyde co-treated with alpha-pinene co-treated with Ozone]] which results in increased oxidation of AK3 mRNA (PMID 32699268)
- [Volatile Organic Compounds co-treated with Ozone] results in increased oxidation of AK3 mRNA (PMID 32699268)
- [Acrolein co-treated with methacrylaldehyde co-treated with alpha-pinene co-treated with Ozone] results in increased oxidation of AKAP1 mRNA (PMID 32699268)
- [Air Pollutants results in increased abundance of [Acrolein co-treated with methacrylaldehyde co-treated with alpha-pinene co-treated with Ozone]] which results in increased oxidation of AKAP1 mRNA (PMID 32699268)
- [Volatile Organic Compounds co-treated with Ozone] results in increased oxidation of AKAP1 mRNA (PMID 32699268)
- [Air Pollutants results in increased abundance of Ozone] which affects the expression of AKAP12 mRNA (PMID 35430440)
- [Acrolein co-treated with methacrylaldehyde co-treated with alpha-pinene co-treated with Ozone] results in increased oxidation of AKAP13 mRNA (PMID 32699268)
- [Air Pollutants results in increased abundance of [Acrolein co-treated with methacrylaldehyde co-treated with alpha-pinene co-treated with Ozone]] which results in increased oxidation of AKAP13 mRNA (PMID 32699268)
- [Volatile Organic Compounds co-treated with Ozone] results in increased oxidation of AKAP13 mRNA (PMID 32699268)
- [Air Pollutants results in increased abundance of Ozone] which affects the expression of AKAP17A mRNA (PMID 35430440)
- [Acrolein co-treated with methacrylaldehyde co-treated with alpha-pinene co-treated with Ozone] results in increased expression of AKAP8L mRNA (PMID 32699268)
- [Air Pollutants results in increased abundance of [Acrolein co-treated with methacrylaldehyde co-treated with alpha-pinene co-treated with Ozone]] which results in increased expression of AKAP8L mRNA (PMID 32699268)
- [Volatile Organic Compounds co-treated with Ozone] results in increased expression of AKAP8L mRNA (PMID 32699268)
- [Acrolein co-treated with methacrylaldehyde co-treated with alpha-pinene co-treated with Ozone] results in decreased expression of AKIP1 mRNA (PMID 32699268)
- [Air Pollutants results in increased abundance of [Acrolein co-treated with methacrylaldehyde co-treated with alpha-pinene co-treated with Ozone]] which results in decreased expression of AKIP1 mRNA (PMID 32699268)
- [Volatile Organic Compounds co-treated with Ozone] results in decreased expression of AKIP1 mRNA (PMID 32699268)
- [Acrolein co-treated with methacrylaldehyde co-treated with alpha-pinene co-treated with Ozone] results in increased expression of AKIRIN1 mRNA (PMID 32699268)
- [Air Pollutants results in increased abundance of [Acrolein co-treated with methacrylaldehyde co-treated with alpha-pinene co-treated with Ozone]] which results in increased expression of AKIRIN1 mRNA (PMID 32699268)
- [Volatile Organic Compounds co-treated with Ozone] results in increased expression of AKIRIN1 mRNA (PMID 32699268)
- [Air Pollutants results in increased abundance of Ozone] which affects the expression of AKNA mRNA (PMID 35430440)
- [Acrolein co-treated with methacrylaldehyde co-treated with alpha-pinene co-treated with Ozone] results in increased oxidation of AKR1C3 mRNA (PMID 32699268)
- [Air Pollutants results in increased abundance of [Acrolein co-treated with methacrylaldehyde co-treated with alpha-pinene co-treated with Ozone]] which results in increased oxidation of AKR1C3 mRNA (PMID 32699268)
- [Volatile Organic Compounds co-treated with Ozone] results in increased oxidation of AKR1C3 mRNA (PMID 32699268)
- [Ozone results in increased abundance of Soot metabolite] which results in decreased expression of AKR1E2 mRNA (PMID 28410501)
- [Acrolein co-treated with methacrylaldehyde co-treated with alpha-pinene co-treated with Ozone] results in increased oxidation of AKR7A2 mRNA (PMID 32699268)
- [Air Pollutants results in increased abundance of [Acrolein co-treated with methacrylaldehyde co-treated with alpha-pinene co-treated with Ozone]] which results in increased oxidation of AKR7A2 mRNA (PMID 32699268)
- [Air Pollutants results in increased abundance of Ozone] which affects the expression of AKR7A2 mRNA (PMID 35430440)
- [Volatile Organic Compounds co-treated with Ozone] results in increased oxidation of AKR7A2 mRNA (PMID 32699268)
- [Air Pollutants results in increased abundance of Ozone] which affects the expression of AKT1 mRNA (PMID 35430440)
- [Oxygen co-treated with Ozone co-treated with Cannabidiol] results in decreased expression of AKT1 mRNA (PMID 32992648)
- [Oxygen co-treated with Ozone] results in decreased expression of AKT1 mRNA (PMID 32992648)
- [Air Pollutants results in increased abundance of Ozone] which affects the expression of AKT1S1 mRNA (PMID 35430440)
- [Acrolein co-treated with methacrylaldehyde co-treated with alpha-pinene co-treated with Ozone] affects the expression of AKT2 mRNA (PMID 32699268)
- [Acrolein co-treated with methacrylaldehyde co-treated with Ozone] results in decreased expression of AKT2 mRNA (PMID 32845096)
- [Air Pollutants results in increased abundance of [Acrolein co-treated with methacrylaldehyde co-treated with alpha-pinene co-treated with Ozone]] which affects the expression of AKT2 mRNA (PMID 32699268)
- [Air Pollutants results in increased abundance of Ozone] which affects the expression of AKT2 mRNA (PMID 35430440)
- [Oxygen co-treated with Ozone co-treated with Cannabidiol] results in decreased expression of AKT2 mRNA (PMID 32992648)
- [Oxygen co-treated with Ozone] results in decreased expression of AKT2 mRNA (PMID 32992648)
- [Volatile Organic Compounds co-treated with Ozone] affects the expression of AKT2 mRNA (PMID 32699268)
- [Acrolein co-treated with methacrylaldehyde co-treated with alpha-pinene co-treated with Ozone] results in increased oxidation of ALDH16A1 mRNA (PMID 32699268)
- [Acrolein co-treated with methacrylaldehyde co-treated with Ozone] results in increased oxidation of ALDH16A1 mRNA (PMID 32845096)
- [Air Pollutants results in increased abundance of [Acrolein co-treated with methacrylaldehyde co-treated with alpha-pinene co-treated with Ozone]] which results in increased oxidation of ALDH16A1 mRNA (PMID 32699268)
- [Volatile Organic Compounds co-treated with Ozone] results in increased oxidation of ALDH16A1 mRNA (PMID 32699268)
- [Air Pollutants results in increased abundance of Ozone] which affects the expression of ALDH1A1 mRNA (PMID 35430440)
- [Air Pollutants results in increased abundance of Ozone] which affects the expression of ALDH1A2 mRNA (PMID 35430440)
- [Acrolein co-treated with methacrylaldehyde co-treated with alpha-pinene co-treated with Ozone] results in increased oxidation of ALDH1A3 mRNA (PMID 32699268)
- [Acrolein co-treated with methacrylaldehyde co-treated with Ozone] results in increased oxidation of ALDH1A3 mRNA (PMID 32845096)
- [Air Pollutants results in increased abundance of [Acrolein co-treated with methacrylaldehyde co-treated with alpha-pinene co-treated with Ozone]] which results in increased oxidation of ALDH1A3 mRNA (PMID 32699268)
- [Volatile Organic Compounds co-treated with Ozone] results in increased oxidation of ALDH1A3 mRNA (PMID 32699268)
- [Acrolein co-treated with methacrylaldehyde co-treated with alpha-pinene co-treated with Ozone] results in decreased expression of and results in increased oxidation of ALDH1L1 mRNA (PMID 32699268)
- [Air Pollutants results in increased abundance of [Acrolein co-treated with methacrylaldehyde co-treated with alpha-pinene co-treated with Ozone]] which results in decreased expression of and results in increased oxidation of ALDH1L1 mRNA (PMID 32699268)
- [Volatile Organic Compounds co-treated with Ozone] results in decreased expression of and results in increased oxidation of ALDH1L1 mRNA (PMID 32699268)
- [Acrolein co-treated with methacrylaldehyde co-treated with alpha-pinene co-treated with Ozone] affects the expression of and affects the oxidation of ALDH3A2 mRNA (PMID 32699268)
- [Acrolein co-treated with methacrylaldehyde co-treated with Ozone] results in decreased expression of ALDH3A2 mRNA (PMID 32845096)
- [Air Pollutants results in increased abundance of [Acrolein co-treated with methacrylaldehyde co-treated with alpha-pinene co-treated with Ozone]] which affects the expression of and affects the oxidation of ALDH3A2 mRNA (PMID 32699268)
- [Volatile Organic Compounds co-treated with Ozone] affects the expression of and affects the oxidation of ALDH3A2 mRNA (PMID 32699268)
- [Acrolein co-treated with methacrylaldehyde co-treated with alpha-pinene co-treated with Ozone] results in decreased expression of ALDH3B1 mRNA (PMID 32699268)
- [Air Pollutants results in increased abundance of [Acrolein co-treated with methacrylaldehyde co-treated with alpha-pinene co-treated with Ozone]] which results in decreased expression of ALDH3B1 mRNA (PMID 32699268)
- [Volatile Organic Compounds co-treated with Ozone] results in decreased expression of ALDH3B1 mRNA (PMID 32699268)
- [Air Pollutants results in increased abundance of Ozone] which affects the expression of ALDH6A1 mRNA (PMID 35430440)
- [Acrolein co-treated with methacrylaldehyde co-treated with alpha-pinene co-treated with Ozone] results in increased expression of and results in increased oxidation of ALDH7A1 mRNA (PMID 32699268)
- [Air Pollutants results in increased abundance of [Acrolein co-treated with methacrylaldehyde co-treated with alpha-pinene co-treated with Ozone]] which results in increased expression of and results in increased oxidation of ALDH7A1 mRNA (PMID 32699268)
- [Volatile Organic Compounds co-treated with Ozone] results in increased expression of and results in increased oxidation of ALDH7A1 mRNA (PMID 32699268)
- [Acrolein co-treated with methacrylaldehyde co-treated with alpha-pinene co-treated with Ozone] affects the expression of ALG13 mRNA (PMID 32699268)
- [Acrolein co-treated with methacrylaldehyde co-treated with Ozone] affects the expression of ALG13 mRNA (PMID 32845096)
- [Air Pollutants results in increased abundance of [Acrolein co-treated with methacrylaldehyde co-treated with alpha-pinene co-treated with Ozone]] which affects the expression of ALG13 mRNA (PMID 32699268)
- [Volatile Organic Compounds co-treated with Ozone] affects the expression of ALG13 mRNA (PMID 32699268)
- [Air Pollutants results in increased abundance of Ozone] which affects the expression of ALG3 mRNA (PMID 35091019)
- [Air Pollutants results in increased abundance of Ozone] which affects the expression of ALG6 mRNA (PMID 35091019)
- [Air Pollutants results in increased abundance of Ozone] which affects the expression of ALG8 mRNA (PMID 35430440)
- [Air Pollutants results in increased abundance of Ozone] which affects the expression of ALKBH7 mRNA (PMID 35430440)
- [Acrolein co-treated with methacrylaldehyde co-treated with alpha-pinene co-treated with Ozone] results in increased oxidation of ALKBH8 mRNA (PMID 32699268)
- [Air Pollutants results in increased abundance of [Acrolein co-treated with methacrylaldehyde co-treated with alpha-pinene co-treated with Ozone]] which results in increased oxidation of ALKBH8 mRNA (PMID 32699268)
- [Volatile Organic Compounds co-treated with Ozone] results in increased oxidation of ALKBH8 mRNA (PMID 32699268)
- [Air Pollutants results in increased abundance of Ozone] which affects the expression of ALOX15 mRNA (PMID 35430440)
- [Air Pollutants results in increased abundance of Ozone] which affects the expression of ALOX5 mRNA (PMID 35430440)
- [Acrolein co-treated with methacrylaldehyde co-treated with alpha-pinene co-treated with Ozone] results in decreased expression of ALPK1 mRNA (PMID 32699268)
- [Air Pollutants results in increased abundance of [Acrolein co-treated with methacrylaldehyde co-treated with alpha-pinene co-treated with Ozone]] which results in decreased expression of ALPK1 mRNA (PMID 32699268)
- [Air Pollutants results in increased abundance of Ozone] which affects the expression of ALPK1 mRNA (PMID 35430440)
- [Volatile Organic Compounds co-treated with Ozone] results in decreased expression of ALPK1 mRNA (PMID 32699268)
- [Acrolein co-treated with methacrylaldehyde co-treated with alpha-pinene co-treated with Ozone] results in decreased expression of AMD1 mRNA (PMID 32699268)
- [Air Pollutants results in increased abundance of [Acrolein co-treated with methacrylaldehyde co-treated with alpha-pinene co-treated with Ozone]] which results in decreased expression of AMD1 mRNA (PMID 32699268)
- [Volatile Organic Compounds co-treated with Ozone] results in decreased expression of AMD1 mRNA (PMID 32699268)
- [Acrolein co-treated with methacrylaldehyde co-treated with alpha-pinene co-treated with Ozone] results in increased oxidation of AMDHD2 mRNA (PMID 32699268)
- [Air Pollutants results in increased abundance of [Acrolein co-treated with methacrylaldehyde co-treated with alpha-pinene co-treated with Ozone]] which results in increased oxidation of AMDHD2 mRNA (PMID 32699268)
- [Air Pollutants results in increased abundance of Ozone] which affects the expression of AMDHD2 mRNA (PMID 35430440)
- [Volatile Organic Compounds co-treated with Ozone] results in increased oxidation of AMDHD2 mRNA (PMID 32699268)
- [Acrolein co-treated with methacrylaldehyde co-treated with alpha-pinene co-treated with Ozone] results in increased oxidation of AMFR mRNA (PMID 32699268)
- [Air Pollutants results in increased abundance of [Acrolein co-treated with methacrylaldehyde co-treated with alpha-pinene co-treated with Ozone]] which results in increased oxidation of AMFR mRNA (PMID 32699268)
- [Volatile Organic Compounds co-treated with Ozone] results in increased oxidation of AMFR mRNA (PMID 32699268)
- [Air Pollutants results in increased abundance of Ozone] which affects the expression of AMIGO1 mRNA (PMID 35430440)
- [Acrolein co-treated with methacrylaldehyde co-treated with alpha-pinene co-treated with Ozone] results in increased oxidation of AMMECR1L mRNA (PMID 32699268)
- [Air Pollutants results in increased abundance of [Acrolein co-treated with methacrylaldehyde co-treated with alpha-pinene co-treated with Ozone]] which results in increased oxidation of AMMECR1L mRNA (PMID 32699268)
- [Volatile Organic Compounds co-treated with Ozone] results in increased oxidation of AMMECR1L mRNA (PMID 32699268)
- [Acrolein co-treated with methacrylaldehyde co-treated with alpha-pinene co-treated with Ozone] results in increased expression of AMOTL2 mRNA (PMID 32699268)
- [Acrolein co-treated with methacrylaldehyde co-treated with Ozone] results in increased expression of AMOTL2 mRNA (PMID 32845096)
- [Air Pollutants results in increased abundance of [Acrolein co-treated with methacrylaldehyde co-treated with alpha-pinene co-treated with Ozone]] which results in increased expression of AMOTL2 mRNA (PMID 32699268)
- [Volatile Organic Compounds co-treated with Ozone] results in increased expression of AMOTL2 mRNA (PMID 32699268)
- [Acrolein co-treated with methacrylaldehyde co-treated with alpha-pinene co-treated with Ozone] results in decreased expression of AMPD2 mRNA (PMID 32699268)
- [Air Pollutants results in increased abundance of [Acrolein co-treated with methacrylaldehyde co-treated with alpha-pinene co-treated with Ozone]] which results in decreased expression of AMPD2 mRNA (PMID 32699268)
- [Air Pollutants results in increased abundance of Ozone] which affects the expression of AMPD2 mRNA (PMID 35430440)
- [Volatile Organic Compounds co-treated with Ozone] results in decreased expression of AMPD2 mRNA (PMID 32699268)
- [Acrolein co-treated with methacrylaldehyde co-treated with alpha-pinene co-treated with Ozone] results in increased oxidation of AMZ2 mRNA (PMID 32699268)
- [Air Pollutants results in increased abundance of [Acrolein co-treated with methacrylaldehyde co-treated with alpha-pinene co-treated with Ozone]] which results in increased oxidation of AMZ2 mRNA (PMID 32699268)
- [Volatile Organic Compounds co-treated with Ozone] results in increased oxidation of AMZ2 mRNA (PMID 32699268)
- [Acrolein co-treated with methacrylaldehyde co-treated with alpha-pinene co-treated with Ozone] results in increased expression of ANAPC11 mRNA (PMID 32699268)
- [Air Pollutants results in increased abundance of [Acrolein co-treated with methacrylaldehyde co-treated with alpha-pinene co-treated with Ozone]] which results in increased expression of ANAPC11 mRNA (PMID 32699268)
- [Volatile Organic Compounds co-treated with Ozone] results in increased expression of ANAPC11 mRNA (PMID 32699268)
- [Air Pollutants results in increased abundance of Ozone] which affects the expression of ANAPC13 mRNA (PMID 35430440)
- [Air Pollutants results in increased abundance of Ozone] which affects the expression of ANAPC7 mRNA (PMID 35430440)
- [Acrolein co-treated with methacrylaldehyde co-treated with alpha-pinene co-treated with Ozone] results in increased oxidation of ANGPTL4 mRNA (PMID 32699268)
- [Air Pollutants results in increased abundance of [Acrolein co-treated with methacrylaldehyde co-treated with alpha-pinene co-treated with Ozone]] which results in increased oxidation of ANGPTL4 mRNA (PMID 32699268)
- [Volatile Organic Compounds co-treated with Ozone] results in increased oxidation of ANGPTL4 mRNA (PMID 32699268)
- [Acrolein co-treated with methacrylaldehyde co-treated with alpha-pinene co-treated with Ozone] results in increased oxidation of ANKFY1 mRNA (PMID 32699268)
- [Air Pollutants results in increased abundance of [Acrolein co-treated with methacrylaldehyde co-treated with alpha-pinene co-treated with Ozone]] which results in increased oxidation of ANKFY1 mRNA (PMID 32699268)
- [Volatile Organic Compounds co-treated with Ozone] results in increased oxidation of ANKFY1 mRNA (PMID 32699268)
- [Air Pollutants results in increased abundance of Ozone] which results in increased expression of ANKH mRNA (PMID 26035830)
- [Acrolein co-treated with methacrylaldehyde co-treated with alpha-pinene co-treated with Ozone] results in increased oxidation of ANKHD1 mRNA (PMID 32699268)
- [Acrolein co-treated with methacrylaldehyde co-treated with Ozone] results in increased oxidation of ANKHD1 mRNA (PMID 32845096)
- [Air Pollutants results in increased abundance of [Acrolein co-treated with methacrylaldehyde co-treated with alpha-pinene co-treated with Ozone]] which results in increased oxidation of ANKHD1 mRNA (PMID 32699268)
- [Volatile Organic Compounds co-treated with Ozone] results in increased oxidation of ANKHD1 mRNA (PMID 32699268)
- [Acrolein co-treated with methacrylaldehyde co-treated with alpha-pinene co-treated with Ozone] affects the expression of and affects the oxidation of ANKRD11 mRNA (PMID 32699268)
- [Air Pollutants results in increased abundance of [Acrolein co-treated with methacrylaldehyde co-treated with alpha-pinene co-treated with Ozone]] which affects the expression of and affects the oxidation of ANKRD11 mRNA (PMID 32699268)
- [Air Pollutants results in increased abundance of Ozone] which affects the expression of ANKRD11 mRNA (PMID 35430440)
- [Volatile Organic Compounds co-treated with Ozone] affects the expression of and affects the oxidation of ANKRD11 mRNA (PMID 32699268)
- [Air Pollutants results in increased abundance of Ozone] which affects the expression of ANKRD13D mRNA (PMID 35430440)
- [Air Pollutants results in increased abundance of Ozone] which affects the expression of ANKRD42 mRNA (PMID 35430440)
- [Air Pollutants results in increased abundance of Ozone] which affects the expression of ANKRD49 mRNA (PMID 35430440)
- [Acrolein co-treated with methacrylaldehyde co-treated with alpha-pinene co-treated with Ozone] results in increased expression of ANO6 mRNA (PMID 32699268)
- [Air Pollutants results in increased abundance of [Acrolein co-treated with methacrylaldehyde co-treated with alpha-pinene co-treated with Ozone]] which results in increased expression of ANO6 mRNA (PMID 32699268)
- alpha-Tocopherol inhibits the reaction [Ozone results in increased expression of ANO6 mRNA] (PMID 27886375)
- [Volatile Organic Compounds co-treated with Ozone] results in increased expression of ANO6 mRNA (PMID 32699268)
- [Air Pollutants results in increased abundance of Ozone] which affects the expression of ANP32A mRNA (PMID 35430440)
- [Acrolein co-treated with methacrylaldehyde co-treated with alpha-pinene co-treated with Ozone] results in increased expression of ANTXR1 mRNA (PMID 32699268)
- [Air Pollutants results in increased abundance of [Acrolein co-treated with methacrylaldehyde co-treated with alpha-pinene co-treated with Ozone]] which results in increased expression of ANTXR1 mRNA (PMID 32699268)
- [Volatile Organic Compounds co-treated with Ozone] results in increased expression of ANTXR1 mRNA (PMID 32699268)
- [Acrolein co-treated with methacrylaldehyde co-treated with alpha-pinene co-treated with Ozone] results in decreased expression of ANXA1 mRNA (PMID 32699268)
- [Air Pollutants results in increased abundance of [Acrolein co-treated with methacrylaldehyde co-treated with alpha-pinene co-treated with Ozone]] which results in decreased expression of ANXA1 mRNA (PMID 32699268)
- [Air Pollutants results in increased abundance of Ozone] which affects the expression of ANXA1 mRNA (PMID 35430440)
- [Volatile Organic Compounds co-treated with Ozone] results in decreased expression of ANXA1 mRNA (PMID 32699268)
- [Air Pollutants results in increased abundance of Ozone] which affects the expression of ANXA2 mRNA (PMID 35430440)
- [Air Pollutants results in increased abundance of Ozone] which affects the expression of ANXA6 mRNA (PMID 35430440)
- [Air Pollutants results in increased abundance of Ozone] which affects the expression of ANXA7 mRNA (PMID 35430440)
- [Air Pollutants results in increased abundance of Ozone] which affects the expression of AOC2 mRNA (PMID 35430440)
- [Air Pollutants results in increased abundance of Ozone] which affects the expression of AOC3 mRNA (PMID 35430440)
- [Acrolein co-treated with methacrylaldehyde co-treated with alpha-pinene co-treated with Ozone] results in increased expression of AOPEP mRNA (PMID 32699268)
- [Air Pollutants results in increased abundance of [Acrolein co-treated with methacrylaldehyde co-treated with alpha-pinene co-treated with Ozone]] which results in increased expression of AOPEP mRNA (PMID 32699268)
- [Volatile Organic Compounds co-treated with Ozone] results in increased expression of AOPEP mRNA (PMID 32699268)
- [Acrolein co-treated with methacrylaldehyde co-treated with alpha-pinene co-treated with Ozone] results in increased oxidation of AP1AR mRNA (PMID 32699268)
- [Air Pollutants results in increased abundance of [Acrolein co-treated with methacrylaldehyde co-treated with alpha-pinene co-treated with Ozone]] which results in increased oxidation of AP1AR mRNA (PMID 32699268)
- [Volatile Organic Compounds co-treated with Ozone] results in increased oxidation of AP1AR mRNA (PMID 32699268)
- [Acrolein co-treated with methacrylaldehyde co-treated with alpha-pinene co-treated with Ozone] results in increased oxidation of AP1B1 mRNA (PMID 32699268)
- [Air Pollutants results in increased abundance of [Acrolein co-treated with methacrylaldehyde co-treated with alpha-pinene co-treated with Ozone]] which results in increased oxidation of AP1B1 mRNA (PMID 32699268)
